SynGO synapse annotation of Hnrnpa3
Organism: Rattus norvegicus
Type: Gene Ontology causal activity model
Rationale: Fig.1: hnRNP A3 is identified in PSD preparations. Fig.3: EFGP-hnRNP A3 fusion protein localized at the tips of dendritic spines in primary neurons (mixed cort/hipp, DIV 21-28). Experimental description: 2/10/2017 Pim - Paper mentions accession CAA76339 for the overexpressed hnRNP A3 clone. This points to a rat sequence in NCBInr database.

Annotated activities:
1. activity of Hnrnpa3 [cell fractionation, cell-based assay, mass spectrometry, over expression analysis, wide-field fluorescence microscopy: PMID 15169875]
   occurs in: postsynapse (part of glutamatergic synapse (part of hippocampal formation)) [PMID 15169875]

Gene products: Hnrnpa3